# LKB1 (serine/threonine kinase 11)

Organism: Homo sapiens
Source: Phospho.ELM

Substrates and sites (16):
- MELK (maternal embryonic leucine zipper kinase): T167 PKGNKDYHLQTCCGSLAYAAP; PMID 14976552
- BRSK1 (BR serine/threonine kinase 1): T205 SLQVGDSLLETSCGSPHYACP; PMID 14976552
- MARK3 (microtubule affinity regulating kinase 3): T234 NEFTVGGKLDTFCGSPPYAAP; PMID 14976552
- PTEN (phosphatase and tensin homolog): T382 NEPDHYRYSDTTDSDPENEPF; PMID 18321849
- MARK1 (microtubule affinity regulating kinase 1): T215 NEFTVGNKLDTFCGSPPYAAP; PMID 14976552
- NUAK2 (NUAK family kinase 2): T208 NLYHQGKFLQTFCGSPLYASP; PMID 14976552
- NUAK1 (NUAK family kinase 1): T211 NLYQKDKFLQTFCGSPLYASP; PMID 14976552
- SNRK (SNF related kinase): T173 NKFQPGKKLTTSCGSLAYSAP; PMID 15733851
- SIK3 (SIK family kinase 3): T163 NLFTPGQLLKTWCGSPPYAAP; PMID 14976552
- PRKAA1 (protein kinase AMP-activated catalytic subunit alpha 1): T174 NMMSDGEFLRTSCGSPNYAAP; PMID 14614828, 14511394, 14985505
- SIK2 (salt inducible kinase 2): T175 NFFKSGELLATWCGSPPYAAP; PMID 14976552
- STK11 (serine/threonine kinase 11): T189 PGNLLLTTGGTLKISDLGVAE; PMID 11430832
- MARK4 (microtubule affinity regulating kinase 4): T214 NEFTLGSKLDTFCGSPPYAAP; PMID 14976552
- MARK2 (microtubule affinity regulating kinase 2): T208 NEFTFGNKLDTFCGSPPYAAP; PMID 14976552
- BRSK2 (BR serine/threonine kinase 2): T174 SLQVGDSLLETSCGSPHYACP; PMID 14976552
- P57059: T182 NFYKSGEPLSTWCGSPPYAAP; PMID 14976552
